MNXR196944: reaction in the MetaNetX namespace

Reaction: cyanidin 3-O-[2"-O-xylosyl) 6"-O-(caffeoyl) glucoside (MNXM1364316) + CoA (MNXM727276) = Cyanidin 3-O-beta-D-sambubioside (MNXM1368198) + (E)-caffeoyl-CoA (MNXM1369521)
Mass and charge balanced.
Compounds:
- cyanidin 3-O-[2"-O-xylosyl) 6"-O-(caffeoyl) glucoside (MNXM1364316; seedM:cpd35554), C35H34O18, charge 0, SMILES O=C(/C=C/C1=CC=C(O)C(O)=C1)OC[C@H]1O[C@@H](OC2=C(C3=CC=C(O)C(O)=C3)OC3=CC(O)=CC(=O)C3=C2)[C@H](O[C@@H]2OC[C@@H](O)[C@H](O)[C@H]2O)[C@@H](O)[C@@H]1O
- CoA (MNXM727276; chebi:57287), C21H32N7O16P3S, charge -4, SMILES CC(C)(COP(=O)([O-])OP(=O)([O-])OC[C@H]1O[C@@H](N2C=NC3=C2N=CN=C3N)[C@H](O)[C@@H]1OP(=O)([O-])[O-])[C@@H](O)C(=O)NCCC(=O)NCCS
- Cyanidin 3-O-beta-D-sambubioside (MNXM1368198; seedM:cpd31136), C26H28O15, charge 0, SMILES O=C1C=C(O)C=C2OC(C3=CC=C(O)C(O)=C3)=C(O[C@@H]3O[C@H](CO)[C@@H](O)[C@H](O)[C@H]3O[C@@H]3OC[C@@H](O)[C@H](O)[C@H]3O)C=C12
- (E)-caffeoyl-CoA (MNXM1369521; chebi:87136), C30H38N7O19P3S, charge -4, SMILES CC(C)(COP(=O)([O-])OP(=O)([O-])OC[C@H]1O[C@@H](N2C=NC3=C2N=CN=C3N)[C@H](O)[C@@H]1OP(=O)([O-])[O-])[C@@H](O)C(=O)NCCC(=O)NCCSC(=O)/C=C/C1=CC=C(O)C(O)=C1

The same reaction in each source database:
- ModelSEED rxn43155: Caffeoyl-CoA + cpd31646 = CoA + cpd35554
